MNXR154067: 5-Methyltetrahydrofolate Transport via Anion Exchange

Reaction: (6S)-5-methyl-5,6,7,8-tetrahydrofolate (MNXM1363963) [side 1] + H2O (WATER) [side 2] = (6S)-5-methyl-5,6,7,8-tetrahydrofolate (MNXM1363963) [side 2] + H2O (WATER) [side 1]
Mass and charge balanced. Transport between compartments.
Compounds:
- (6S)-5-methyl-5,6,7,8-tetrahydrofolate (MNXM1363963; chebi:18608), C20H23N7O6, charge -2, SMILES CN1C2=C(N=C(N)NC2=O)NC[C@@H]1CNC1=CC=C(C(=O)N[C@@H](CCC(=O)[O-])C(=O)[O-])C=C1
- H2O (WATER; mnx:WATER), H2O, charge 0, SMILES [H]O[H]

The same reaction in each source database:
- BiGG 5MTHFt2_1 (5-Methyltetrahydrofolate Transport via Anion Exchange): 5-Methyltetrahydrofolate [cytosol] + H2O H2O [extracellular] = H2O H2O [cytosol] + 5-Methyltetrahydrofolate [extracellular]
